Organism: Homo sapiens

Ligands in cell-cell communication lists:
- HLA-G (HLA class I histocompatibility antigen, alpha chain G): listed by CellTalkDB, Cellinker (via LIANA), ConnectomeDB2025, ICELLNET (via LIANA), ICELLNET v2, LIANA consensus, LRdb, NicheNet v1, NicheNet v2, OmniPath ligrecextra, Ramilowski 2015, connectomeDB2020, iTALK; Checkpoint: KIR; plasma membrane ligand; literature supported; stimulation; PMID 17056715, 11955593, 15580655, 10190900, 16487070, 26973020
- SIGLEC6 (Sialic acid-binding Ig-like lectin 6): listed by Cellinker (via LIANA), NicheNet v2

Receptor: KIR2DL4
Protein name: Killer cell immunoglobulin-like receptor 2DL4